Compound: Allotetrahydrodeoxycorticosterone
KEGG compound C13713
Also called: 5alpha-THDOC; 3alpha,21-Dihydroxy-5alpha-pregnan-20-one

Properties
- Formula: C21H34O3
- Exact mass: 334.2508
- Mol weight: 334.49

Reactions
- 5alpha-Dihydrodeoxycorticosterone + NADPH + H+ <=> Allotetrahydrodeoxycorticosterone + NADP+ (R08955, EC 1.1.1.213)

Pathways
- Steroid hormone biosynthesis (map00140)

Classification
- Lipids > ST  Sterol lipids > ST02 Steroids > ST0203 C21 steroids (gluco/mineralocorticoids, progestogins) and derivatives

Cross-references
- CAS: 567-02-2
- PubChem: 586302
- LIPIDMAPS: LMST02030132 LMST05030013
- PDB-CCD: A8Z[PDBj]
- NIKKAJI: J188.433F
